Emedastine
KEGG compound C07785

Properties
Formula: C17H26N4O
Exact mass: 302.2107
Mol weight: 302.41

Comment
Same as: D07890

Cross-references
CAS: 87233-61-2
PubChem: 9987
ChEBI: 4779
J-GLOBAL: J253.163A
